# ERI3
Organism: Homo sapiens

Complexes listed under this subunit:
ERI3 x2 [PDB; PDB:7lpz, PDB:7k07, PDB:7k05, PDB:7lpy, PDB:7k06, PDB:7lq0]